Technetium Tc 99m medronate disodium (USAN)
KEGG drug D06038

Efficacy:
Radioactive agent

Classification:
Anatomical Therapeutic Chemical (ATC) classification > V VARIOUS > V09 DIAGNOSTIC RADIOPHARMACEUTICALS > V09B SKELETON > V09BA Technetium (99mTc) compounds > V09BA02 Technetium (99mTc) medronic acid

Comment:
ATC code: V09BA02
Chemical structure group: DG01190
Product (DG01190): D02029<JP/US>

Cross-references:
PubChem: 47207696
